Reaction: 4'-Methylacetophenone (MNXM117716) + H(+) (MNXM1) + O2 (MNXM735438) + NADPH (MNXM738702) = NADP(+) (MNXM5) + Tolylacetate (MNXM87436) + H2O (WATER)
Mass and charge balanced.

The same reaction in each source database:
- SABIO-RK: H+ + NADPH + O2 + 4-Methylacetophenone = H2O + NADP+ + Tolylacetate

Names: 4-hydroxyacetophenone monooxygenase
EC numbers: 1.14.13.84 (4-hydroxyacetophenone monooxygenase)
Source identifiers: SABIO-RK 12326
MetaNetX MNXR131230
